ATG18 (SGD:S000001917)
Organism: Saccharomyces cerevisiae S288C
Type: Gene Ontology causal activity model

Annotated activities:
- ATG18 has enzyme activator activity; input ATG2 [direct assay: PMID 30911189]
- ATG18 acts in cytoplasm to vacuole targeting by the Cvt pathway [direct assay, mutant phenotype: PMID 11707261, PMID 16876790]
- ATG18 acts in pexophagy [mutant phenotype: PMID 11739783]
- ATG18 acts occurs in CROP complex [direct assay: PMID 35466426]
- PEP8 acts occurs in CROP complex [direct assay: PMID 35466426]
- VPS29 acts occurs in CROP complex [direct assay: PMID 35466426]
- VPS35 acts occurs in CROP complex [direct assay: PMID 35466426]
- ATG18 acts causally upstream of or within autophagosome assembly (part of cellular response to nitrogen starvation) [mutant phenotype: PMID 40956874]
- ATG18 acts causally upstream of or within protein targeting to vacuole involved in autophagy (part of cellular response to nitrogen starvation; primary input ATG16) [mutant phenotype: PMID 40956874]
- ATG18 acts causally upstream of or within protein targeting to vacuole involved in autophagy (part of cellular response to nitrogen starvation; primary input ATG8) [mutant phenotype: PMID 40956874]
- ATG18 acts causally upstream of or within membrane fission (occurs in fungal-type vacuole) [direct assay, genetic interaction: PMID 29030482]
- ATG18 acts in nucleophagy [mutant phenotype: PMID 22768199]
- ATG18 acts in vacuolar protein processing [direct assay, mutant phenotype: PMID 11707261]
- ATG18 acts in positive regulation of vacuole organization [mutant phenotype: PMID 17699591]
- ATG18 acts in piecemeal microautophagy of the nucleus [mutant phenotype: PMID 18701704]
- ATG18 acts in macroautophagy [direct assay, mutant phenotype: PMID 11707261]
- ATG18 acts in late endosome to vacuole transport [mutant phenotype: PMID 15103325]
- ATG18 has phosphatidylinositol-3,5-bisphosphate binding [direct assay: PMID 15103325]
- ATG18 has phosphatidylinositol-3-phosphate binding [direct assay: PMID 15103325, PMID 15155809]
- ATG18 has phosphatidylinositol-4-phosphate binding [direct assay: PMID 15155809]
- ATG18 has ubiquitin binding [direct assay: PMID 21070969]
Other statements:
- ATG18 (located in cell periphery) [high throughput direct assay: PMID 26928762]
- ATG18 (located in cytosol) [direct assay: PMID 11707261]
- ATG18 (located in endosome) [direct assay: PMID 18769150]
- ATG18 (located in fungal-type vacuole membrane) [direct assay: PMID 15103325]
- ATG18 (located in fungal-type vacuole membrane) [high throughput direct assay: PMID 22842922]
- ATG18 (located in fungal-type vacuole membrane) [high throughput direct assay: PMID 26928762]
- ATG18 (located in phagophore assembly site) [direct assay: PMID 18497569]
- ATG18 (located in phagophore) [direct assay: PMID 23549786]
- ATG18 (part of PAS complex) [direct assay: PMID 19037259]
- ATG18 (part of PAS complex) [physical interaction: PMID 19037259]